Candidate Homo sapiens genes, from OCR of the figure and alias matching: TRPM2, PARG, MICE, CXCL1, CXCL8, SQSTM1

Caption: Schematic illustration of the ROS/PARP/TRPM2 signaling pathway that mediates SiNPs-induced pulmonary inflammation in mice. SiNPs are ingested through intratracheal exposure and, upon endocytosis into bronchial epithelial cells, induce ROS production, which activates the TRPM2 channel through the PARP-mediated generation of ADPR in the nucleus. TRPM2 channel activation in turn increases intracellular zinc and calcium ions to impair the degradation function of lysosomes. Lysosomal dysfunction blocks autophagic flux that triggers inflammation by generating cytokines, IL-1β and IL-6, and also chemokines, CXCL-1 and CXCL-8, which are critical for neutrophil recruitment
Paper: Silica nanoparticles induce lung inflammation in mice via ROS/PARP/TRPM2 signaling-mediated lysosome impairment and autophagy dysfunction. Mingxiang Wang, et al. Part Fibre Toxicol. 2020;17:23. PMC7281956, F10
Pathway figure: The ROS/PARP/TRPM2 signaling pathway that mediates SiNPs-induced pulmonary inflammation in mice
